Microbial regulatory mechanism of secondary metabolite synthesis through key enzymes and genes
Microbial elicitors to metabolic reprogramming: an integrative model of plant-microbe interactions. Dulali Bala Hembram, et al. Front Microbiol. 2026 Apr 28;17(NA). PMC13161664, F4

Microbial regulatory mechanism of secondary metabolite synthesis through key enzymes and genes. The biosynthesis of secondary metabolites involves two pathways: (1) MVA (Mevalonate) Pathway and (2) MEP (Methylerythritol phosphate) Pathway, which generate the precursors isopentenyl pyrophosphate (IPP), and its isomer dimethylallyl pyrophosphate (DMAPP), respectively. IPP and DMAPP combine to form geranyl pyrophosphate (GPP), a precursor for various terpenoids, (3) which is then converted to farnesyl pyrophosphate (FPP), a key intermediate in the biosynthesis of glycyrrhizin. (4) Tanshione is synthesized from GPP via geranylgeranyl pyrophosphate (GGPP). (5) Secologanin obtained from GPP combines with (6) tryptamine derived from the chorismate to form Strictosidine in number of steps regulated by several genes and enzymes. (7) Strictosidine is a key intermediate in biosynthesis of various alkaloids such as O-acetylstemmadenine and (8) Serpentine which is regulated by enzyme hetero yohimbine synthase (HYS). (9) O-acetylstemmadenine is converted to catharanthine. (10) Vindoline derived from tabersonine combines with catharanthine to form vincristine, a valuable alkaloid. (11) Chorismate, key intermediate in shikimate pathway is transformed to phenylalanine and tyrosine through separate enzymatic steps. (12) These amino acids serve as precursors for biosynthesis of rosamirinic acid, a phenolic compound. (13) GPP and FPP are key intermediate of essential oil biosynthesis which are driven by terpene synthases and other modifying enzymes (adapted and reconstructed from (Lv et al. 2024). Multiple arrows indicate: multiple steps; product color: orange, terpenoid; brown, essential oils; pink, phenolic compounds; blue, alkaloids
